Natural Biomolecules Targeting JAK/STAT/SOCS Signaling in the Management of Atopic Dermatitis
Potential Natural Biomolecules Targeting JAK/STAT/SOCS Signaling in the Management of Atopic Dermatitis. Spandana Rajendra Kopalli, et al. Molecules. 2022 Jul;27(14):4660. PMC9319717, F2

Schematic diagram of selected natural biomolecules and their possible target sites in JAK/STAT/SOCS signaling in AD pathogenesis. Pathogenic microbes, allergens, and environmental toxins often attack the skin, accelerating inflammation by releasing cytokines, which are activated by antigen presenting cells, leading to AD. Antigen-presenting cells activate naïve Th0 cells, making them mature and differentiate into Th2 cells. TH2 cells release cytokines, leading to activation of the JAK/STAT pathway in stimulated mast cells and further enhancing the release of inflammatory cytokines, which are causative factors for various allergic diseases including AD. The cytokines released cause pruritus and skin barrier dysfunction, thereby increasing the severity of AD. Simultaneously, the negative regulators of JAK/STAT signaling, namely SOCS proteins (SOCS1, 3, and 5), are activated to block STAT phosphorylation to control excessive cytokine-mediated skin damage. Possible involvement of selected natural biomolecules at target sites through inhibiting the cytokine release via Th2 cells or enhancing the expression of SOCS proteins, thereby negatively regulating activation of JAK/STAT signaling in the management of AD pathogenesis, is shown.

Possible Homo sapiens genes, matched automatically to the figure's text: APC, SOCS1, SOCS3, SOCS5, IL31, IL4
